# GDI2 (GDP dissociation inhibitor 2)

Organism: Homo sapiens
Source: PhosphoSitePlus regulatory sites

Modified sites with a known effect (1):
- S382 phosphorylation: PIEQKFVsISDLLVP | domain GDI | function: molecular association, regulation | protein binding: RAB5A (induced); RAB11A (induced) | PMID 33914026

Protein type: G protein regulator, misc.; Motility/polarity/chemotaxis
UniProt: P50395
